prostaglandin reductase 1
KEGG ortholog K13948
Symbol: PTGR1, LTB4DH
EC: 1.3.1.74, 1.3.1.48

Reactions catalysed:
* Leukotriene B4 + NAD+ <=> 12-Keto-leukotriene B4 + H+ + NADH (R03863)
* Leukotriene B4 + NADP+ <=> 12-Keto-leukotriene B4 + H+ + NADPH (R03864)
* (5Z)-11alpha-Hydroxy-9,15-dioxoprostanoate + NAD+ <=> (5Z,13E)-11alpha-Hydroxy-9,15-dioxoprost-5,13-dienoate + NADH + H+ (R04556)
* (5Z)-11alpha-Hydroxy-9,15-dioxoprostanoate + NADP+ <=> (5Z,13E)-11alpha-Hydroxy-9,15-dioxoprost-5,13-dienoate + NADPH + H+ (R04557)
* 11alpha-Hydroxy-9,15-dioxoprostanoate + NAD+ <=> (13E)-11alpha-Hydroxy-9,15-dioxoprost-13-enoate + NADH + H+ (R13041)
* 11alpha-Hydroxy-9,15-dioxoprostanoate + NADP+ <=> (13E)-11alpha-Hydroxy-9,15-dioxoprost-13-enoate + NADPH + H+ (R13042)

Pathways:
* Arachidonic acid metabolism (map00590)

Functional classification:
* Enzymes > 1. Oxidoreductases > 1.3  Acting on the CH-CH group of donors > 1.3.1  With NAD+ or NADP+ as acceptor > 1.3.1.48  13,14-dehydro-15-oxoprostaglandin 13-reductase
* Enzymes > 1. Oxidoreductases > 1.3  Acting on the CH-CH group of donors > 1.3.1  With NAD+ or NADP+ as acceptor > 1.3.1.74  2-alkenal reductase [NAD(P)+]

Genes in model organisms:
* Homo sapiens (human): PTGR1
* Mus musculus (house mouse): Ptgr1
* Rattus norvegicus (rat): Ptgr1
* Danio rerio (zebrafish): ptgr1.1, ptgr1.2

Cross-references:
* GO: 0032440 0047522

References:
* Yokomizo T et al. cDNA cloning, expression, and mutagenesis study of leukotriene B4 12-hydroxydehydrogenase. J Biol Chem 271:2844-50 (1996) PMID:8576264
* Clish CB et al. Oxidoreductases in lipoxin A4 metabolic inactivation: a novel role for 15-onoprostaglandin 13-reductase/leukotriene B4 12-hydroxydehydrogenase in inflammation. J Biol Chem 275:25372-80 (2000) doi:10.1074/jbc.M002863200
